NLP7 regulon
Arabidopsis thaliana, ATRM (Arabidopsis Transcriptional Regulatory Map)

Regulator gene: AT4G24020, NIN like protein 7

Activated targets (1):
- NRT2.2 (AT1G08100), nitrate transporter 2.2: PMID 18826430
